IFITM2: innate immunity interactions
Curated in InnateDB. Organism: Homo sapiens.

IFITM2 interacts with EGR1 (physical association; IFITM2 dna). chromatin immunoprecipitation assay, prostate cancer cell line, PMID 19032775